EC 3.6.1.60: diadenosine hexaphosphate hydrolase (AMP-forming)

Reaction catalysed:
- P(1),P(6)-bis(5'-adenosyl) hexaphosphate + H2O = adenosine 5'-pentaphosphate + AMP + 2 H(+)
- P(1),P(5)-bis(5'-adenosyl) pentaphosphate + H2O = adenosine 5'-tetraphosphate + AMP + 2 H(+)
Comments:
- A divalent cation is essential for activity.
- Mn(2+) (2-6 mM) is most effective.
- The enzyme controls intracellular levels of P(1),P(5)-bis(5'-adenosyl)pentaphosphate and P(1),P(6)-bis(5'-adenosyl)hexaphosphate.
- Weak activity with P(1),P(4)-bis(5'-adenosyl)tetraphosphate.
- Marked preference for adenine over guanine nucleotides.
Class: Hydrolases (EC 3.-.-.-) > Acting on acid anhydrides (EC 3.6.-.-) > In phosphorus-containing anhydrides (EC 3.6.1.-)
Rhea reactions: P(1),P(6)-bis(5'-adenosyl) hexaphosphate + H2O = adenosine 5'-pentaphosphate + AMP + 2 H(+) (RHEA:32047); P(1),P(5)-bis(5'-adenosyl) pentaphosphate + H2O = adenosine 5'-tetraphosphate + AMP + 2 H(+) (RHEA:32051)
Cofactors recorded on its proteins: Mn(2+) (6), Mg(2+) (1), Zn(2+) (1)

Swiss-Prot proteins (6 in 4 organisms):
- Bos taurus (Bovine): NUDT11 (Q58CW0)
- Homo sapiens (Human): NUDT10 (Q8NFP7), NUDT11 (Q96G61)
- Mus musculus (Mouse): Nudt10 (P0C027), Nudt11 (P0C028)
- Saccharomyces cerevisiae (strain ATCC 204508 / S288c) (Baker's yeast): DDP1 (Q99321)
